Organism: Homo sapiens

Receptors in cell-cell communication lists:
LRP1 (Prolow-density lipoprotein receptor-related protein 1): listed by ConnectomeDB2025; PMID 36028175

Ligand: HGFAC
Protein name: Hepatocyte growth factor activator serine protease